N-3-benzylnirvanol
organism not stated, Comparative Toxicogenomics Database, MeSH C454675

N-3-benzylnirvanol results in decreased activity of protein:
- CYP2C19 (PMID 19853591)
